EC 2.7.1.148: 4-(cytidine 5'-diphospho)-2-C-methyl-D-erythritol kinase (part 1 of 2)

Other names: 4-diphosphocytidyl-2-C-methyl-D-erythritol kinase; CDP-ME kinase; CMK
Class: Transferases (EC 2.-.-.-) > Transferring phosphorus-containing groups (EC 2.7.-.-) > Phosphotransferases with an alcohol group as acceptor (EC 2.7.1.-)
Reaction catalysed:
- 4-CDP-2-C-methyl-D-erythritol + ATP = 4-CDP-2-C-methyl-D-erythritol 2-phosphate + ADP + H(+)
Rhea reactions: 4-CDP-2-C-methyl-D-erythritol + ATP = 4-CDP-2-C-methyl-D-erythritol 2-phosphate + ADP + H(+) (RHEA:18437)
Comments:
- Forms part of an alternative nonmevalonate pathway for terpenoid biosynthesis.
Cofactors recorded on its proteins: Mg(2+) (1)
Pathways recorded on its proteins:
- Isoprenoid biosynthesis; isopentenyl diphosphate biosynthesis via DXP pathway; isopentenyl diphosphate from 1-deoxy-D-xylulose 5-phosphate (562)

Swiss-Prot proteins (587 in 587 organisms):
- Acaryochloris marina (strain MBIC 11017): ispE (B0CC88)
- Acetivibrio thermocellus (strain ATCC 27405 / DSM 1237 / JCM 9322 / NBRC 103400 / NCIMB 10682 / NRRL B-4536 / VPI 7372) (Clostridium thermocellum): ispE (A3DI26)
- Acidovorax ebreus (strain TPSY) (Diaphorobacter sp. (strain TPSY)): ispE (B9ME49)
- Acidovorax sp. (strain JS42): ispE (A1W4G3)
- Acinetobacter baumannii (strain AB0057): ispE (B7I7P3)
- Acinetobacter baumannii (strain AB307-0294): ispE (B7GYQ7)
- Acinetobacter baumannii (strain ACICU): ispE (B2HUM5)
- Acinetobacter baumannii (strain ATCC 17978 / DSM 105126 / CIP 53.77 / LMG 1025 / NCDC KC755 / 5377): ispE (A3M2X4)
- Acinetobacter baylyi (strain ATCC 33305 / BD413 / ADP1): ispE (Q6F8J0)
- Actinobacillus pleuropneumoniae serotype 3 (strain JL03): ispE (B0BP57)
- Actinobacillus pleuropneumoniae serotype 5b (strain L20): ispE (A3N0D8)
- Actinobacillus pleuropneumoniae serotype 7 (strain AP76): ispE (B3H1B7)
- Actinobacillus succinogenes (strain ATCC 55618 / DSM 22257 / CCUG 43843 / 130Z): ispE (A6VQ56)
- Aeromonas hydrophila subsp. hydrophila (strain ATCC 7966 / DSM 30187 / BCRC 13018 / CCUG 14551 / JCM 1027 / KCTC 2358 / NCIMB 9240 / NCTC 8049): ispE (A0KN01)
- Aeromonas salmonicida (strain A449): ispE (A4SK61)
- Agrobacterium fabrum (strain C58 / ATCC 33970) (Agrobacterium tumefaciens (strain C58)): ispE (Q8UHP8)
- Albidiferax ferrireducens (strain ATCC BAA-621 / DSM 15236 / T118) (Rhodoferax ferrireducens): ispE (Q21XW4)
- Alcanivorax borkumensis (strain ATCC 700651 / DSM 11573 / NCIMB 13689 / SK2): ispE (Q0VS81)
- Aliivibrio fischeri (strain ATCC 700601 / ES114) (Vibrio fischeri): ispE (Q5E6T6)
- Aliivibrio fischeri (strain MJ11) (Vibrio fischeri): ispE (B5FBW7)
- Aliivibrio salmonicida (strain LFI1238) (Vibrio salmonicida (strain LFI1238)): ispE (B6EHH2)
- Alkalilimnicola ehrlichii (strain ATCC BAA-1101 / DSM 17681 / MLHE-1): ispE (Q0AC00)
- Alkaliphilus metalliredigens (strain QYMF): ispE (A6TWV7)
- Alkaliphilus oremlandii (strain OhILAs) (Clostridium oremlandii (strain OhILAs)): ispE (A8ML31)
- Anaeromyxobacter dehalogenans (strain 2CP-C): ispE (Q2IM67)
- Anaeromyxobacter dehalogenans (strain ATCC BAA-258 / DSM 21875 / 2CP-1): ispE (B8J808)
- Anaeromyxobacter sp. (strain Fw109-5): ispE (A7H6J9)
- Anaeromyxobacter sp. (strain K): ispE (B4ULC6)
- Anaplasma marginale (strain Florida): ispE (B9KIB9)
- Anaplasma marginale (strain St. Maries): ispE (Q5PB05)
- Anaplasma phagocytophilum (strain HZ): ispE (Q2GKD6)
- Aquifex aeolicus (strain VF5): ispE (O67060)
- Arabidopsis thaliana (Mouse-ear cress): ISPE (O81014)
- Aromatoleum aromaticum (strain DSM 19018 / LMG 30748 / EbN1) (Azoarcus sp. (strain EbN1)): ispE (Q5P725)
- Arthrobacter sp. (strain FB24): ispE (A0JU88)
- Azoarcus olearius: ispE (A1K3G8)
- Azobacteroides pseudotrichonymphae genomovar. CFP2: ispE (B6YQC6)
- Azorhizobium caulinodans (strain ATCC 43989 / DSM 5975 / JCM 20966 / LMG 6465 / NBRC 14845 / NCIMB 13405 / ORS 571): ispE (A8HU60)
- Bacillus anthracis: ispE (Q81VZ6)
- Bacillus anthracis (strain A0248): ispE (C3P9J0)
- Bacillus anthracis (strain CDC 684 / NRRL 3495): ispE (C3LJ17)
- Bacillus cereus (strain 03BB102): ispE (C1ESX4)
- Bacillus cereus (strain AH187): ispE (B7HPV6)
- Bacillus cereus (strain AH820): ispE (B7JK51)
- Bacillus cereus (strain ATCC 10987 / NRS 248): ispE (Q73FG3)
- Bacillus cereus (strain ATCC 14579 / DSM 31 / CCUG 7414 / JCM 2152 / NBRC 15305 / NCIMB 9373 / NCTC 2599 / NRRL B-3711): ispE (Q81JA2)
- Bacillus cereus (strain B4264): ispE (B7HIL3)
- Bacillus cereus (strain G9842): ispE (B7ISV5)
- Bacillus cereus (strain Q1): ispE (B9IZC8)
- Bacillus cereus (strain ZK / E33L): ispE (Q63HI8)
- Bacillus cytotoxicus (strain DSM 22905 / CIP 110041 / 391-98 / NVH 391-98): ispE (A7GJV7)
- Bacillus licheniformis (strain ATCC 14580 / DSM 13 / JCM 2505 / CCUG 7422 / NBRC 12200 / NCIMB 9375 / NCTC 10341 / NRRL NRS-1264 / Gibson 46): ispE (Q65PH5)
- Bacillus mycoides (strain KBAB4) (Bacillus weihenstephanensis): ispE (A9VN58)
- Bacillus pumilus (strain SAFR-032): ispE (A8F913)
- Bacillus subtilis (strain 168): ispE (P37550)
- Bacillus thuringiensis (strain Al Hakam): ispE (A0R8B7)
- Bacillus thuringiensis subsp. konkukian (strain 97-27): ispE (Q6HPX2)
- Bacillus velezensis (strain DSM 23117 / BGSC 10A6 / LMG 26770 / FZB42) (Bacillus amyloliquefaciens subsp. plantarum): ispE (A7Z0G9)
- Bacteroides fragilis (strain ATCC 25285 / DSM 2151 / CCUG 4856 / JCM 11019 / LMG 10263 / NCTC 9343 / Onslow / VPI 2553 / EN-2): ispE (Q5LC56)
- Bacteroides fragilis (strain YCH46): ispE (Q64T40)
- Bacteroides thetaiotaomicron (strain ATCC 29148 / DSM 2079 / JCM 5827 / CCUG 10774 / NCTC 10582 / VPI-5482 / E50): ispE (Q8AA41)
- Bartonella bacilliformis (strain ATCC 35685 / KC583 / Herrer 020/F12,63): ispE (A1URV3)
- Bartonella henselae (strain ATCC 49882 / DSM 28221 / CCUG 30454 / Houston 1) (Rochalimaea henselae): ispE (Q6G4E4)
- Bartonella quintana (strain Toulouse) (Rochalimaea quintana): ispE (Q6G0G3)
- Bartonella tribocorum (strain DSM 28219 / CCUG 45778 / CIP 105476 / IBS 506): ispE (A9IQK8)
- Baumannia cicadellinicola subsp. Homalodisca coagulata: ispE (Q1LTH3)
- Bifidobacterium adolescentis (strain ATCC 15703 / DSM 20083 / NCTC 11814 / E194a): ispE (A1A3W4)
- Bifidobacterium longum (strain DJO10A): ispE (B3DP37)
- Bifidobacterium longum (strain NCC 2705): ispE (Q8G6I4)
- Bifidobacterium longum subsp. infantis (strain ATCC 15697 / DSM 20088 / JCM 1222 / NCTC 11817 / S12): ispE (B7GPE4)
- Blochmanniella pennsylvanica (strain BPEN): ispE (Q492W0)
- Bordetella bronchiseptica (strain ATCC BAA-588 / NCTC 13252 / RB50) (Alcaligenes bronchisepticus): ispE (Q7WNY5)
- Bordetella parapertussis (strain 12822 / ATCC BAA-587 / NCTC 13253): ispE (Q7W182)
- Bordetella pertussis (strain Tohama I / ATCC BAA-589 / NCTC 13251): ispE (Q7VUH0)
- Bradyrhizobium diazoefficiens (strain JCM 10833 / BCRC 13528 / IAM 13628 / NBRC 14792 / USDA 110): ispE (Q89S79)
- Bradyrhizobium sp. (strain BTAi1 / ATCC BAA-1182): ispE (A5EEC6)
- Bradyrhizobium sp. (strain ORS 278): ispE (A4YPQ3)
- Brevibacillus brevis (strain 47 / JCM 6285 / NBRC 100599): ispE (C0ZHC9)
- Brucella abortus (strain 2308): ispE (Q2YMB5)
- Brucella abortus biovar 1 (strain 9-941): ispE (Q57EW9)
- Brucella melitensis biotype 1 (strain ATCC 23456 / CCUG 17765 / NCTC 10094 / 16M): ispE (Q8YFI3)
- Brucella suis biovar 1 (strain 1330): ispE (Q8G2D0)
- Buchnera aphidicola subsp. Acyrthosiphon pisum (strain APS) (Acyrthosiphon pisum symbiotic bacterium): ispE (P57267)
- Buchnera aphidicola subsp. Schizaphis graminum (strain Sg): ispE (Q8K9X1)
- Burkholderia ambifaria (strain ATCC BAA-244 / DSM 16087 / CCUG 44356 / LMG 19182 / AMMD) (Burkholderia cepacia (strain AMMD)): ispE (Q0BBQ6)
- Burkholderia ambifaria (strain MC40-6): ispE (B1YN51)
- Burkholderia cenocepacia (strain ATCC BAA-245 / DSM 16553 / LMG 16656 / NCTC 13227 / J2315 / CF5610) (Burkholderia cepacia (strain J2315)): ispE (B4EAR4)
- Burkholderia cenocepacia (strain HI2424): ispE (A0KAM4)
- Burkholderia lata (strain ATCC 17760 / DSM 23089 / LMG 22485 / NCIMB 9086 / R18194 / 383): ispE (Q39CU1)
- Burkholderia mallei (strain ATCC 23344): ispE (Q62FC4)
- Burkholderia mallei (strain NCTC 10229): ispE (A2S6B7)
- Burkholderia mallei (strain NCTC 10247): ispE (A3MQB6)
- Burkholderia mallei (strain SAVP1): ispE (A1UZN5)
- Burkholderia multivorans (strain ATCC 17616 / 249): ispE (A9AEY9)
- Burkholderia orbicola (strain AU 1054): ispE (Q1BTG7)
- Burkholderia orbicola (strain MC0-3): ispE (B1JYP8)
- Burkholderia pseudomallei (strain 1106a): ispE (A3NR98)
- Burkholderia pseudomallei (strain 1710b): ispE (Q3JW85)
- Burkholderia pseudomallei (strain 668): ispE (A3N5K2)
- Burkholderia pseudomallei (strain K96243): ispE (Q63XL7)
- Burkholderia thailandensis (strain ATCC 700388 / DSM 13276 / CCUG 48851 / CIP 106301 / E264): ispE (Q2T1B6)
- Burkholderia vietnamiensis (strain G4 / LMG 22486) (Burkholderia cepacia (strain R1808)): ispE (A4JHZ4)
- Caldanaerobacter subterraneus subsp. tengcongensis (strain DSM 15242 / JCM 11007 / NBRC 100824 / MB4) (Thermoanaerobacter tengcongensis): ispE (Q8R765)
- Caldicellulosiruptor bescii (strain ATCC BAA-1888 / DSM 6725 / KCTC 15123 / Z-1320) (Anaerocellum thermophilum): ispE (B9MJX8)
- Caldicellulosiruptor saccharolyticus (strain ATCC 43494 / DSM 8903 / Tp8T 6331): ispE (A4XLL8)
- Campylobacter jejuni (strain RM1221): ispE (Q5HU00)
- Campylobacter jejuni subsp. doylei (strain ATCC BAA-1458 / RM4099 / 269.97): ispE (A7H2Q3)
- Campylobacter jejuni subsp. jejuni serotype O:2 (strain ATCC 700819 / NCTC 11168): ispE (Q9PNJ0)
- Campylobacter jejuni subsp. jejuni serotype O:23/36 (strain 81-176): ispE (A1W091)
- Campylobacter jejuni subsp. jejuni serotype O:6 (strain 81116 / NCTC 11828): ispE (A8FMF7)
- Carboxydothermus hydrogenoformans (strain ATCC BAA-161 / DSM 6008 / Z-2901): ispE (Q3AFM4)
- Caulobacter sp. (strain K31): ispE (B0T7V9)
- Caulobacter vibrioides (strain ATCC 19089 / CIP 103742 / CB 15) (Caulobacter crescentus): ispE (Q9A8L7)
- Caulobacter vibrioides (strain NA1000 / CB15N) (Caulobacter crescentus): ispE (B8H510)
- Cellvibrio japonicus (strain Ueda107) (Pseudomonas fluorescens subsp. cellulosa): ispE (B3PJN8)
- Cereibacter sphaeroides (strain ATCC 17023 / DSM 158 / JCM 6121 / CCUG 31486 / LMG 2827 / NBRC 12203 / NCIMB 8253 / ATH 2.4.1.) (Rhodobacter sphaeroides): ispE (Q3J5K7)
- Cereibacter sphaeroides (strain ATCC 17025 / ATH 2.4.3) (Rhodobacter sphaeroides): ispE (A4WVE5)
- Cereibacter sphaeroides (strain ATCC 17029 / ATH 2.4.9) (Rhodobacter sphaeroides): ispE (A3PGS6)
- Cereibacter sphaeroides (strain KD131 / KCTC 12085) (Rhodobacter sphaeroides): ispE (B9KLF9)
- Chelativorans sp. (strain BNC1): ispE (Q11KG9)
- Chlamydia abortus (strain DSM 27085 / S26/3) (Chlamydophila abortus): ispE (Q5L568)
- Chlamydia caviae (strain ATCC VR-813 / DSM 19441 / 03DC25 / GPIC) (Chlamydophila caviae): ispE (Q821X0)
- Chlamydia felis (strain Fe/C-56) (Chlamydophila felis): ispE (Q255R7)
- Chlamydia muridarum (strain MoPn / Nigg): ispE (Q9PLC0)
- Chlamydia trachomatis serovar A (strain ATCC VR-571B / DSM 19440 / HAR-13): ispE (Q3KKN7)
- Chlamydia trachomatis serovar D (strain ATCC VR-885 / DSM 19411 / UW-3/Cx): ispE (O84810)
- Chlamydia trachomatis serovar L2 (strain ATCC VR-902B / DSM 19102 / 434/Bu): ispE (B0B931)
- Chlamydia trachomatis serovar L2b (strain UCH-1/proctitis): ispE (B0BAR0)
- Chlorobaculum parvum (strain DSM 263 / NCIMB 8327) (Chlorobium vibrioforme subsp. thiosulfatophilum): ispE (B3QPX7)
- Chlorobaculum tepidum (strain ATCC 49652 / DSM 12025 / NBRC 103806 / TLS) (Chlorobium tepidum): ispE (Q8KCC7)
- Chlorobium chlorochromatii (strain CaD3): ispE (Q3AQY2)
- Chlorobium limicola (strain DSM 245 / NBRC 103803 / 6330): ispE (B3EE40)
- Chlorobium luteolum (strain DSM 273 / BCRC 81028 / 2530) (Pelodictyon luteolum): ispE (Q3B2S6)
- Chlorobium phaeobacteroides (strain BS1): ispE (B3EP19)
- Chlorobium phaeobacteroides (strain DSM 266 / SMG 266 / 2430): ispE (A1BHM3)
- Chlorobium phaeovibrioides (strain DSM 265 / 1930) (Prosthecochloris vibrioformis (strain DSM 265)): ispE (A4SFS4)
- Chloroherpeton thalassium (strain ATCC 35110 / GB-78): ispE (B3QW77)
- Chromobacterium violaceum (strain ATCC 12472 / DSM 30191 / JCM 1249 / CCUG 213 / NBRC 12614 / NCIMB 9131 / NCTC 9757 / MK): ispE (Q7NQS8)
- Chromohalobacter israelensis (strain ATCC BAA-138 / DSM 3043 / CIP 106854 / NCIMB 13768 / 1H11) (Chromohalobacter salexigens): ispE (Q1QXD0)
- Citrifermentans bemidjiense (strain ATCC BAA-1014 / DSM 16622 / JCM 12645 / Bem) (Geobacter bemidjiensis): ispE (B5EHY0)
- Citrobacter koseri (strain ATCC BAA-895 / CDC 4225-83 / SGSC4696): ispE (A8AFZ9)
- Clavibacter michiganensis subsp. michiganensis (strain NCPPB 382): ispE (A5CTL3)
- Clavibacter sepedonicus (Clavibacter michiganensis subsp. sepedonicus): ispE (B0RGI6)
- Clostridioides difficile (strain 630) (Peptoclostridium difficile): ispE (Q181G8)
- Clostridium acetobutylicum (strain ATCC 824 / DSM 792 / JCM 1419 / IAM 19013 / LMG 5710 / NBRC 13948 / NRRL B-527 / VKM B-1787 / 2291 / W): ispE (Q97F51)
- Clostridium beijerinckii (strain ATCC 51743 / NCIMB 8052) (Clostridium acetobutylicum): ispE (A6LQF2)
- Clostridium botulinum (strain 657 / Type Ba4): ispE (C3KYF7)
- Clostridium botulinum (strain ATCC 19397 / Type A): ispE (A7FQF0)
- Clostridium botulinum (strain Alaska E43 / Type E3): ispE (B2UZH3)
- Clostridium botulinum (strain Eklund 17B / Type B): ispE (B2TJM0)
- Clostridium botulinum (strain Hall / ATCC 3502 / NCTC 13319 / Type A): ispE (A5HY17)
- Clostridium botulinum (strain Kyoto / Type A2): ispE (C1FQ79)
- Clostridium botulinum (strain Langeland / NCTC 10281 / Type F): ispE (A7G9M4)
- Clostridium botulinum (strain Loch Maree / Type A3): ispE (B1KSP3)
- Clostridium botulinum (strain Okra / Type B1): ispE (B1IE03)
- Clostridium kluyveri (strain ATCC 8527 / DSM 555 / NBRC 12016 / NCIMB 10680 / K1): ispE (A5N3L3)
- Clostridium kluyveri (strain NBRC 12016): ispE (B9DX96)
- Clostridium novyi (strain NT): ispE (A0Q330)
- Clostridium perfringens (strain 13 / Type A): ispE (Q8XIA9)
- Clostridium perfringens (strain ATCC 13124 / DSM 756 / JCM 1290 / NCIMB 6125 / NCTC 8237 / Type A): ispE (Q0TNA0)
- Clostridium perfringens (strain SM101 / Type A): ispE (Q0SQX1)
- Clostridium tetani (strain Massachusetts / E88): ispE (Q899A2)
- Colwellia psychrerythraea (strain 34H / ATCC BAA-681) (Vibrio psychroerythus): ispE (Q47Y90)
- Corynebacterium diphtheriae (strain ATCC 700971 / NCTC 13129 / Biotype gravis): ispE (Q6NIA1)
- Corynebacterium efficiens (strain DSM 44549 / YS-314 / AJ 12310 / JCM 11189 / NBRC 100395): ispE (Q8FQZ4)
- Corynebacterium glutamicum (strain ATCC 13032 / DSM 20300 / JCM 1318 / BCRC 11384 / CCUG 27702 / LMG 3730 / NBRC 12168 / NCIMB 10025 / NRRL B-2784 / 534): ispE (Q8NRY0)
- Corynebacterium glutamicum (strain R): ispE (A4QCP1)
- Corynebacterium jeikeium (strain K411): ispE (Q4JU24)
- Cronobacter sakazakii (strain ATCC BAA-894) (Enterobacter sakazakii): ispE (A7MKB5)
- Cupriavidus metallidurans (strain ATCC 43123 / DSM 2839 / NBRC 102507 / CH34) (Ralstonia metallidurans): ispE (Q1LRQ0)
- Cupriavidus necator (strain ATCC 17699 / DSM 428 / KCTC 22496 / NCIMB 10442 / H16 / Stanier 337) (Ralstonia eutropha): ispE (Q0KEP7)
- Cupriavidus pinatubonensis (strain JMP 134 / LMG 1197) (Cupriavidus necator (strain JMP 134)): ispE (Q476F8)
- Cupriavidus taiwanensis (strain DSM 17343 / BCRC 17206 / CCUG 44338 / CIP 107171 / LMG 19424 / R1) (Ralstonia taiwanensis (strain LMG 19424)): ispE (B2AGT9)
- Cutibacterium acnes (strain DSM 16379 / KPA171202) (Propionibacterium acnes): ispE (Q6AAD6)
- Cyanothece sp. (strain PCC 7425 / ATCC 29141): ispE (B8HU41)
- Cytophaga hutchinsonii (strain ATCC 33406 / DSM 1761 / CIP 103989 / NBRC 15051 / NCIMB 9469 / D465): ispE (Q11VT3)
- Dechloromonas aromatica (strain RCB): ispE (Q479M3)
- Dehalococcoides mccartyi (strain ATCC BAA-2100 / JCM 16839 / KCTC 5957 / BAV1): ispE (A5FS53)
- Dehalococcoides mccartyi (strain ATCC BAA-2266 / KCTC 15142 / 195) (Dehalococcoides ethenogenes (strain 195)): ispE (Q3Z9E9)
- Dehalococcoides mccartyi (strain CBDB1): ispE (Q3ZZE5)
- Deinococcus geothermalis (strain DSM 11300 / CIP 105573 / AG-3a): ispE (Q1J201)
- Deinococcus radiodurans (strain ATCC 13939 / DSM 20539 / JCM 16871 / CCUG 27074 / LMG 4051 / NBRC 15346 / NCIMB 9279 / VKM B-1422 / R1): ispE (Q9RR89)
- Delftia acidovorans (strain DSM 14801 / SPH-1): ispE (A9BP16)
- Desulfitobacterium hafniense (strain DSM 10664 / DCB-2): ispE (B8FY51)
- Desulfitobacterium hafniense (strain Y51): ispE (Q251V5)
- Desulforamulus reducens (strain ATCC BAA-1160 / DSM 100696 / MI-1) (Desulfotomaculum reducens): ispE (A4J0P1)
- Desulfotalea psychrophila (strain LSv54 / DSM 12343): ispE (Q6AJL6)
- Dinoroseobacter shibae (strain DSM 16493 / NCIMB 14021 / DFL 12): ispE (A8LL57)
- Ectopseudomonas mendocina (strain ymp) (Pseudomonas mendocina): ispE (A4XR57)
- Ehrlichia canis (strain Jake): ispE (Q3YSE4)
- Ehrlichia chaffeensis (strain ATCC CRL-10679 / Arkansas): ispE (Q2GG78)
- Ehrlichia ruminantium (strain Gardel): ispE (Q5FHM5)
- Ehrlichia ruminantium (strain Welgevonden): ispE (Q5HBJ6)
- Ehrlichia sennetsu (strain ATCC VR-367 / Miyayama) (Neorickettsia sennetsu): ispE (Q2GD50)
- Enterobacter sp. (strain 638): ispE (A4WBC9)
- Enterococcus faecalis (strain ATCC 700802 / V583): ispE (Q839U9)
- Erwinia tasmaniensis (strain DSM 17950 / CFBP 7177 / CIP 109463 / NCPPB 4357 / Et1/99): ispE (B2VEI4)
- Erythrobacter litoralis (strain HTCC2594): ispE (Q2NA15)
- Escherichia coli (strain 55989 / EAEC): ispE (B7LGW9)
- Escherichia coli (strain ATCC 8739 / DSM 1576 / NBRC 3972 / NCIMB 8545 / WDCM 00012 / Crooks): ispE (B1IU85)
- Escherichia coli (strain K12 / DH10B): ispE (B1XAP9)
- Escherichia coli (strain K12 / MC4100 / BW2952): ispE (C4ZTP9)
- Escherichia coli (strain K12): ispE (P62615)
- Escherichia coli (strain SE11): ispE (B6I9S3)
- Escherichia coli (strain SMS-3-5 / SECEC): ispE (B1LH92)
- Escherichia coli (strain UTI89 / UPEC): ispE (Q1RCN0)
- Escherichia coli O127:H6 (strain E2348/69 / EPEC): ispE (B7UQ96)
- Escherichia coli O139:H28 (strain E24377A / ETEC): ispE (A7ZKY2)
- Escherichia coli O157:H7: ispE (P62616)
- Escherichia coli O157:H7 (strain EC4115 / EHEC): ispE (B5YXM6)
- Escherichia coli O17:K52:H18 (strain UMN026 / ExPEC): ispE (B7N419)
- Escherichia coli O1:K1 / APEC: ispE (A1AAD5)
- Escherichia coli O45:K1 (strain S88 / ExPEC): ispE (B7MKB0)
- Escherichia coli O6:H1 (strain CFT073 / ATCC 700928 / UPEC): ispE (Q8FI04)
- Escherichia coli O6:K15:H31 (strain 536 / UPEC): ispE (Q0TIG2)
- Escherichia coli O7:K1 (strain IAI39 / ExPEC): ispE (B7NUX4)
- Escherichia coli O8 (strain IAI1): ispE (B7LXC3)
- Escherichia coli O81 (strain ED1a): ispE (B7MTZ2)
- Escherichia coli O9:H4 (strain HS): ispE (A7ZZE4)
- Escherichia fergusonii (strain ATCC 35469 / DSM 13698 / CCUG 18766 / IAM 14443 / JCM 21226 / LMG 7866 / NBRC 102419 / NCTC 12128 / CDC 0568-73): ispE (B7LSI2)
- Exiguobacterium artemiae (strain DSM 17290 / CCUG 55495 / CIP 109462 / JCM 13490 / 255-15) (Exiguobacterium sibiricum): ispE (B1YGP2)
- Fervidobacterium nodosum (strain ATCC 35602 / DSM 5306 / Rt17-B1): ispE (A7HNL5)
- Finegoldia magna (strain ATCC 29328 / DSM 20472 / WAL 2508) (Peptostreptococcus magnus): ispE (B0S057)
- Francisella philomiragia subsp. philomiragia (strain ATCC 25017 / CCUG 19701 / FSC 153 / O#319-036): ispE (B0TVZ0)
- Francisella tularensis subsp. holarctica (strain FTNF002-00 / FTA): ispE (A7N9I8)
- Francisella tularensis subsp. holarctica (strain LVS): ispE (Q2A5Q2)
- Francisella tularensis subsp. holarctica (strain OSU18): ispE (Q0BP04)
- Francisella tularensis subsp. mediasiatica (strain FSC147): ispE (B2SE44)
- Francisella tularensis subsp. novicida (strain ATCC 15482 / CCUG 33449 / U112): ispE (A0Q492)
- Francisella tularensis subsp. tularensis (strain FSC 198): ispE (Q14JH1)
- Francisella tularensis subsp. tularensis (strain SCHU S4 / Schu 4): ispE (Q5NI19)
- Francisella tularensis subsp. tularensis (strain WY96-3418): ispE (A4IZZ4)
- Fusobacterium nucleatum subsp. nucleatum (strain ATCC 25586 / DSM 15643 / BCRC 10681 / CIP 101130 / JCM 8532 / KCTC 2640 / LMG 13131 / VPI 4355): ispE (Q8R6C8)
- Geobacillus kaustophilus (strain HTA426): ispE (Q5L3V4)
- Geobacillus sp. (strain WCH70): ispE (C5D367)
- Geobacillus thermodenitrificans (strain NG80-2): ispE (A4IJC2)
- Geobacter metallireducens (strain ATCC 53774 / DSM 7210 / GS-15): ispE (Q39RQ7)
- Geobacter sp. (strain M21): ispE (C6E4K5)
- Geobacter sulfurreducens (strain ATCC 51573 / DSM 12127 / PCA): ispE (Q74FE9)
- Geotalea daltonii (strain DSM 22248 / JCM 15807 / FRC-32) (Geobacter daltonii): ispE (B9M5U2)
- Geotalea uraniireducens (strain Rf4) (Geobacter uraniireducens): ispE (A5G7R8)
- Gloeobacter violaceus (strain ATCC 29082 / PCC 7421): ispE (Q7NPF3)
- Gloeothece citriformis (strain PCC 7424) (Cyanothece sp. (strain PCC 7424)): ispE (B7K961)
- Gluconacetobacter diazotrophicus (strain ATCC 49037 / DSM 5601 / CCUG 37298 / CIP 103539 / LMG 7603 / PAl5): ispE (A9HAC0)
- Gluconobacter oxydans (strain 621H) (Gluconobacter suboxydans): ispE (Q5FQP6)
- Granulibacter bethesdensis (strain ATCC BAA-1260 / CGDNIH1): ispE (Q0BR06)
- Haemophilus ducreyi (strain 35000HP / ATCC 700724): ispE (Q7VL54)
- Haemophilus influenzae (strain 86-028NP): ispE (Q4QL43)
- Haemophilus influenzae (strain ATCC 51907 / DSM 11121 / KW20 / Rd): ispE (P45271)
- Hahella chejuensis (strain KCTC 2396): ispE (Q2SLA0)
- Halalkalibacterium halodurans (strain ATCC BAA-125 / DSM 18197 / FERM 7344 / JCM 9153 / C-125) (Bacillus halodurans): ispE (Q9KGK0)
- Halorhodospira halophila (strain DSM 244 / SL1) (Ectothiorhodospira halophila (strain DSM 244 / SL1)): ispE (A1WVQ4)
- Hamiltonella defensa subsp. Acyrthosiphon pisum (strain 5AT): ispE (C4K7Z0)
- Helicobacter acinonychis (strain Sheeba): ispE (Q17Z99)
- Helicobacter pylori (strain ATCC 700392 / 26695) (Campylobacter pylori): ispE (O25984)
- Helicobacter pylori (strain HPAG1): ispE (Q1CRI6)
- Helicobacter pylori (strain J99 / ATCC 700824) (Campylobacter pylori J99): ispE (Q9ZJH3)
- Heliobacterium modesticaldum (strain ATCC 51547 / Ice1): ispE (B0TB90)
- Herminiimonas arsenicoxydans: ispE (A4G919)
- Histophilus somni (strain 129Pt) (Haemophilus somnus): ispE (Q0I368)
- Histophilus somni (strain 2336) (Haemophilus somnus): ispE (B0UUJ6)
- Hydrogenobaculum sp. (strain Y04AAS1): ispE (B4U5Q9)
- Hyphomonas neptunium (strain ATCC 15444): ispE (Q0C4D8)
- Idiomarina loihiensis (strain ATCC BAA-735 / DSM 15497 / L2-TR): ispE (Q5QV06)
- Jannaschia sp. (strain CCS1): ispE (Q28V59)
- Janthinobacterium sp. (strain Marseille) (Minibacterium massiliensis): ispE (A6T2S0)
- Kineococcus radiotolerans (strain ATCC BAA-149 / DSM 14245 / SRS30216): ispE (A6W6U5)
- Klebsiella pneumoniae subsp. pneumoniae (strain ATCC 700721 / MGH 78578): ispE (A6TAP2)
- Klebsiella variicola (strain 342) (Klebsiella pneumoniae): ispE (B5XW48)
- Lachnoclostridium phytofermentans (strain ATCC 700394 / DSM 18823 / ISDg) (Clostridium phytofermentans): ispE (A9KKE9)
- Lachnospira eligens (strain ATCC 27750 / DSM 3376 / VPI C15-48 / C15-B4) (Eubacterium eligens): ispE (C4Z205)
- Lactiplantibacillus plantarum (strain ATCC BAA-793 / NCIMB 8826 / WCFS1) (Lactobacillus plantarum): ispE (Q88Z91)
- Latilactobacillus sakei subsp. sakei (strain 23K) (Lactobacillus sakei subsp. sakei): ispE (Q38V25)
- Lawsonia intracellularis (strain PHE/MN1-00): ispE (Q1MQD8)
- Leifsonia xyli subsp. xyli (strain CTCB07): ispE (Q6ADP2)
- Leptospira biflexa serovar Patoc (strain Patoc 1 / ATCC 23582 / Paris): ispE (B0SKG9)
- Leptospira biflexa serovar Patoc (strain Patoc 1 / Ames): ispE (B0SA95)
- Leptospira interrogans serogroup Icterohaemorrhagiae serovar Lai (strain 56601): ispE (Q8EZM8)
- Leptospira interrogans serogroup Icterohaemorrhagiae serovar copenhageni (strain Fiocruz L1-130): ispE (Q72V75)
- Levilactobacillus brevis (strain ATCC 367 / BCRC 12310 / CIP 105137 / JCM 1170 / LMG 11437 / NCIMB 947 / NCTC 947) (Lactobacillus brevis): ispE (Q03T54)
- Ligilactobacillus salivarius (strain UCC118) (Lactobacillus salivarius): ispE (Q1WV68)
- Limosilactobacillus fermentum (strain NBRC 3956 / LMG 18251) (Lactobacillus fermentum): ispE (B2GFD7)
- Limosilactobacillus reuteri (strain DSM 20016) (Lactobacillus reuteri): ispE (A5VI11)
- Limosilactobacillus reuteri subsp. reuteri (strain JCM 1112) (Lactobacillus reuteri): ispE (B2G5J0)
